D-myo-inositol (3,4,5,6)-tetrakisphosphate biosynthesis (MetaCyc pathway; reactions matched in BKMS-react)

- inositol-polyphosphate multikinase (EC 2.7.1.151) [Homo sapiens IPMK; Mus musculus Ipmk; Saccharomyces cerevisiae S288C ARG82; Arabidopsis thaliana IPK2a, IPK2b]; inositol-1,3,4-trisphosphate 5/6-kinase (EC 2.7.1.159) [Homo sapiens ITPK1; Mus musculus Itpk1; Arabidopsis thaliana ITPK1, ITPK2, ITPK3, ITPK4]; inositol-hexakisphosphate 5-kinase (EC 2.7.4.21) [Homo sapiens IP6K1, IP6K3; Mus musculus Ip6k1, Ip6k3; Saccharomyces cerevisiae S288C KCS1]; inositol-tetrakisphosphate 1-kinase (EC 2.7.1.134) [Homo sapiens ITPK1; Mus musculus Itpk1; Arabidopsis thaliana ITPK1, ITPK2, ITPK3]: ATP + 1D-myo-inositol 3,4,5,6-tetrakisphosphate = ADP + 1D-myo-inositol 1,3,4,5,6-pentakisphosphate
   note: This enzyme also phosphorylates Ins(1,4,5)P(3) to Ins(1,3,4,5)P(4), Ins(1,3,4,5)P(4) to Ins(1,3,4,5,6)P(5), and Ins(1,3,4,5,6)P(4) to Ins(PP)P(4), isomer unknown.  The enzyme from the plant Arabidopsis thaliana can also phosphorylate Ins(1,3,4,6)P(4) and Ins(1,2,3,4,6)P(5) at the D-5-position to produce 1,3,4,5,6-pentakisphosphate and inositol hexakisphosphate (InsP(6)), respectively.  Yeast produce InsP(6) from Ins(1,4,5)P(3) by the actions of this enzyme and EC 2.7.1.158.; natural substrates
   ids: KEGG R03479,R05801; MetaCyc 2.7.1.134-RXN,RXN-7162; SABIO-RK 3273,5392; BRENDA BR47746,BR48647
- inositol-trisphosphate 3-kinase (EC 2.7.1.127) [Homo sapiens ITPKA, ITPKB, ITPKC; Mus musculus Itpka, Itpkc; Saccharomyces cerevisiae S288C ARG82]; inositol-tetrakisphosphate 1-kinase (EC 2.7.1.134) [Homo sapiens ITPK1; Mus musculus Itpk1; Arabidopsis thaliana ITPK1, ITPK2, ITPK3]; inositol-1,3,4-trisphosphate 5/6-kinase (EC 2.7.1.159) [Homo sapiens ITPK1; Mus musculus Itpk1; Arabidopsis thaliana ITPK1, ITPK2, ITPK3, ITPK4]: ATP + 1D-myo-inositol 1,3,4-trisphosphate = ADP + 1D-myo-inositol 1,3,4,6-tetrakisphosphate
   note: natural substrates
   ids: KEGG R03429; MetaCyc 2.7.1.133-RXN; SABIO-RK 3226; BRENDA BR48676
-  (EC 3.1.3); multiple inositol-polyphosphate phosphatase (EC 3.1.3.62) [Homo sapiens MINPP1; Mus musculus Minpp1]: inositol 1,3,4,5,6-pentakisphosphate + H2O = inositol 1,4,5,6-tetrakisphosphate + phosphate
   note: In the presence of 5 mM MgATP, |FRAME: CPD-1107| was metabolized to |FRAME: CPD-178| by cell-free systems prepared from the rat pancreatoma cell line AR4-2J |CITS: [1328236]|.; natural substrates
   ids: MetaCyc RXN-10945,RXN-10955; BRENDA BS360945
- inositol-tetrakisphosphate 5-kinase (EC 2.7.1.140) [Homo sapiens IPMK; Mus musculus Ipmk; Arabidopsis thaliana IPK2a, IPK2b]; inositol-polyphosphate multikinase (EC 2.7.1.151) [Homo sapiens IPMK; Mus musculus Ipmk; Saccharomyces cerevisiae S288C ARG82; Arabidopsis thaliana IPK2a, IPK2b]; inositol-1,3,4-trisphosphate 5/6-kinase (EC 2.7.1.159) [Homo sapiens ITPK1; Mus musculus Itpk1; Arabidopsis thaliana ITPK1, ITPK2, ITPK3, ITPK4]: ATP + 1D-myo-inositol 1,3,4,6-tetrakisphosphate = ADP + 1D-myo-inositol 1,3,4,5,6-pentakisphosphate
   note: natural substrates
   ids: KEGG R03478; MetaCyc 2.7.1.140-RXN; SABIO-RK 3272; BRENDA BR47751
Gene names in square brackets are Swiss-Prot proteins with that EC number.